Reaction: geranyl-diphosphate diphosphate-lyase [(+)-beta-pinene-forming]
KEGG reaction R09975

Equation
Geranyl diphosphate <=> (+)-beta-Pinene + Diphosphate

Compounds
Diphosphate (C00013, H4P2O7)
Geranyl diphosphate (C00341, C10H20O7P2)
(+)-beta-Pinene (C20244, C10H16)

Substrate-product pairs
Geranyl diphosphate / (+)-beta-Pinene (RC01466)

Enzymes
(+)-beta-pinene synthase (EC 4.2.3.122)

Cross-references
RHEA: 32582
